Pathway figure: miRNAs Can Affect Intestinal Epithelial Barrier in Inflammatory Bowel Disease
Paper: miRNAs Can Affect Intestinal Epithelial Barrier in Inflammatory Bowel Disease. Xiangjun Xiao, et al. Front Immunol. 2022;13:868229. PMC9043318, F3
Possible Mus musculus genes, matched automatically to the figure's text: Mir590, Rho, 106821731

Caption: miRNAs control the TGF-β signaling pathway in IBD. miR-200b downregulates the expression of target genes (including Smad2, ZEB1, and ZEB2) to inhibit EMT occurrence in the TGF-β1/Smad signaling pathway of IBD. miR-590 negatively regulates Smad2 and Smad3 in the non-Smad-dependent TGF-β signaling pathway of IBD.
